Caption: In the iJR904 network, the production of the biomass component peptido_EC (Peptidoglycan subunit) is assured by a cycle from di-trans,octa-cis-undecaprenyl diphosphate to diphospohdecaprenu-[GlcNAc-MurNAc-pentapeptide]n. All the elements involved in the cycle are sustainability, producibility and optimal-efficiency-PEMs. The cycle is initiated by a pathway starting from pyruvate and composed of nine sustainability-PEMs that are neither producibility nor optimal-efficiency-PEMs. Indeed, at steady state, activation of the initiation pathway is not required for the production of an optimal biomass, although this pathway may be necessary to initiate the cycle when not in a steady state. The latter role in the functioning of the network is reflected by the sustainability property.
Paper: Combining graph and flux-based structures to decipher phenotypic essential metabolites within metabolic networks. Julie Laniau, et al. PeerJ. 2017;5:e3860. PMC5641430, F6
Pathway figure: Combining graph and flux-based structures to decipher phenotypic essential metabolites within metabolic networks
